MNXR180128: TR_met661_c_r

Reaction: 1-18:3-2-16:0-digalactosyldiacylglycerol [side 1] = 1-18:3-2-16:0-digalactosyldiacylglycerol [side 2]
Mass and charge balanced. Transport between compartments.
Compounds:
- 1-18:3-2-16:0-digalactosyldiacylglycerol (MNXM13873; metacycM:CPD-8162), C49H86O15, charge 0, SMILES CC/C=C\C/C=C\C/C=C\CCCCCCCC(=O)OC[C@H](CO[C@@H]1O[C@H](CO[C@@H]2O[C@H](CO)[C@H](O)[C@H](O)[C@H]2O)[C@H](O)[C@H](O)[C@H]1O)OC(=O)CCCCCCCCCCCCCCC

The same reaction in each source database:
- ModelSEED rxn32274 (TR_met661_c_r): 1-18:3-2-16:0-digalactosyldiacylglycerol [inside] = 1-18:3-2-16:0-digalactosyldiacylglycerol [outside]
- ModelSEED rxn32275 (TR_met661_c_m): 1-18:3-2-16:0-digalactosyldiacylglycerol [inside] = 1-18:3-2-16:0-digalactosyldiacylglycerol [outside]
